Ortholog: fructose transport system ATP-binding protein
KEGG ortholog K10554
Symbol: frcA

[Pathways]
ABC transporters (map02010)

[Functional classification]
KEGG Orthology (KO) > Brite Hierarchies > Protein families: signaling and cellular processes > Transporters
Transporters > ABC transporters, prokaryotic type > Saccharide, polyol, and lipid transporters > Fructose transporter

[Cross-references]
COG: COG1129
TC: 3.A.1.2.7

[References]
Schneider E. ABC transporters catalyzing carbohydrate uptake. Res Microbiol 152:303-10 (2001) doi:10.1016/S0923-2508(01)01201-3
Lambert A et al. Fructose uptake in Sinorhizobium meliloti is mediated by a high-affinity ATP-binding cassette transport system. J Bacteriol 183:4709-17 (2001) doi:10.1128/JB.183.16.4709-4717.2001
